ModelSEED biochemistry: EC 1.8.7

14 reactions.

sulphite reductase (rxn05902): 3 H2O + H2S + 3 Oxidizedferredoxin <=> 6 H+ + Sulfite + 3 Reducedferredoxin. EC 1.8.7.1; also called Hydrogen-sulfide:ferredoxin oxidoreductase
sulphite reductase (rxn06422): Selenide + Oxidizedferredoxin <=> Selenite + Reducedferredoxin. EC 1.8.7.1; also called Hydrogen-sulfide:ferredoxin oxidoreductase; not balanced as written (MI:H:-1/O:3|CI:-3)
Hydrogen-sulfide:ferredoxin oxidoreductase (rxn11987): 3 H2O + Selenide + 6 Oxidizedferredoxin <=> 7 H+ + Selenite + 6 Reducedferredoxin. EC 1.8.7.1; KEGG R03600; also called Selenite:ferredoxin oxidoreductase; not balanced as written (CI:-6)
Hydrogen-sulfide:ferredoxin oxidoreductase (rxn14057): 3 H2O + H2S + 6 Oxidizedferredoxin <=> 6 H+ + Sulfite + 6 Reducedferredoxin. EC 1.8.7.1; KEGG R00859; also called Sulfite reductase (ferredoxin); not balanced as written (CI:-6)
sulfite reductase (ferredoxin) (rxn27266): 3 H2O + H2S + 6 Oxidized-ferredoxins <=> 6 H+ + Sulfite + 6 Reduced-ferredoxins. EC 1.8.7.1; MetaCyc SULFITE-REDUCTASE-FERREDOXIN-RXN; also called ferredoxin-sulfite reductase; hydrogen-sulfide:ferredoxin oxidoreductase
SULFITE-REDUCTASE-FERREDOXIN-RXN.d (rxn29004): 3 H2O + H2S + 6 Oxidized-ferredoxins <=> 6 H+ + Sulfite + 6 Reduced-ferredoxins. EC 1.8.7.1; MetaCyc SULFITE-REDUCTASE-FERREDOXIN-RXN; also called ferredoxin-sulfite reductase; hydrogen-sulfide:ferredoxin oxidoreductase; sulfite reductase (ferredoxin); obsolete duplicate of rxn27266
Hydrogen-sulfide:ferredoxin oxidoreductase (rxn32294): 7 H+ + Selenite + 6 Reducedferredoxin <=> 3 H2O + Selenide + 6 Oxidizedferredoxin. EC 1.8.7.1; KEGG R03600; also called Selenite:ferredoxin oxidoreductase; not balanced as written (CI:6); obsolete duplicate of rxn11987, rxn35488
Sulfite reductase (ferredoxin) (rxn32796): 6 H+ + Sulfite + 6 Reducedferredoxin <=> 3 H2O + H2S + 6 Oxidizedferredoxin. EC 1.8.7.1; KEGG R00859; also called Hydrogen-sulfide:ferredoxin oxidoreductase; not balanced as written (CI:6); obsolete duplicate of rxn14057
Sulfite Reductase (Ferrodoxin) (rxn34007): H2S + 3 Oxidizedferredoxin <=> Sulfite + 3 Reducedferredoxin. EC 1.8.7.1; not balanced as written (MI:O:3|CI:-6)
Selenite:ferredoxin oxidoreductase, mitochondria (rxn35488): 7 H+ + Selenite + 6 Reducedferredoxin <=> 3 H2O + Selenide + 6 Oxidizedferredoxin. EC 1.8.7.1; KEGG R03600; also called Hydrogen-sulfide:ferredoxin oxidoreductase; Selenite:ferredoxin oxidoreductase; not balanced as written (CI:6); obsolete duplicate of rxn11987, rxn32294
ferredoxin:thioredoxin disulfide oxidoreductase (rxn16344): 2 H+ + trdox + 2 Reducedferredoxin <=> trdrd + 2 Oxidizedferredoxin. EC 1.8.7.2; KEGG R09502; not balanced as written (CI:2)
ferredoxin:thioredoxin disulfide oxidoreductase (rxn25944): 2 H+ + Ox-Thioredoxin + 2 Reduced-ferredoxins <=> 2 Oxidized-ferredoxins + Red-Thioredoxin. EC 1.8.7.2; MetaCyc RXN-9944; also called ferredoxin:thioredoxin reductase
RXN-9944.d (rxn38510): 2 H+ + Ox-Thioredoxin + 2 Reduced-ferredoxins <=> 2 Oxidized-ferredoxins + Red-Thioredoxin. EC 1.8.7.2; MetaCyc RXN-9944; also called ferredoxin:thioredoxin disulfide oxidoreductase; ferredoxin:thioredoxin reductase; obsolete duplicate of rxn25944
unnamed reaction (rxn43778): CoM + HTP + 2 Oxidized-ferredoxins <=> 2 H+ + CoM-S-S-CoB + 2 Reduced-ferredoxins. EC 1.8.7.3; MetaCyc RXN-18520